miR-582-5p
Type: microRNA
Organism: Homo sapiens
Identifier: URS00000B0E50_9606

Targets:
1. miR-582-5p (microRNA) destabilizes SKP1 by post transcriptional regulation. PMID 36592647